L21_leader regulon
Thermosipho africanus TCF52B, RegPrecise 3

Biological process: Ribosome biogenesis
Regulator family: RF00559
Regulog: L21_leader - Thermotogales
Regulator type: RNA regulatory element
Size: 6 genes in 1 operons
Method: comparative genomics reconstruction; positions are relative to the first gene's start codon

Regulated operons:
Operon rplU-ysxB-rpmA-ribU-rplM-rpsI
  Element: TCTTAGGTTATAGTC... at -98 (score 19.3)
  rplU (THA_1316): LSU ribosomal protein L21p
  ysxB (THA_1315): FIG139598: Potential ribosomal protein
  rpmA (THA_1314): LSU ribosomal protein L27p
  ribU (THA_1313): Substrate-specific component RibU of riboflavin ECF transporter
  rplM (THA_1312): LSU ribosomal protein L13p (L13Ae)
  rpsI (THA_1311): SSU ribosomal protein S9p (S16e)
